Organism: Ralstonia pickettii (strain 12J)

Sub-pathway: dUMP from dCTP (dUTP route)
Step 1 of 2: dCTP deaminase, gene dcd (Rpic_2579), UniProt B2UA12, EC 3.5.4.13
  dCTP + H2O + H(+) = dUTP + NH4(+) [RHEA:22680]
  Evidence for the pathway: by sequence model
Step 2 of 2: Deoxyuridine 5'-triphosphate nucleotidohydrolase, gene dut (Rpic_2732), UniProt B2UAR0, EC 3.6.1.23
  dUTP + H2O = dUMP + diphosphate + H(+) [RHEA:10248]
  Cofactors: Mg(2+)
  Evidence for the pathway: by sequence model

Pathway: dUMP biosynthesis (pyrimidine metabolism) in Ralstonia pickettii (strain 12J).
